GIP3 (SGD:S000006058)
Organism: Saccharomyces cerevisiae S288C
Type: Gene Ontology causal activity model

Annotated activities:
- GIP3 acts in chromosome segregation [PMID 16537909]
- GIP3 has protein phosphatase 1 binding [PMID 11841235]
- GIP3 has protein phosphatase regulator activity [PMID 16537909]
Other statements:
- GIP3 (located in cytoplasm) [PMID 14562095]
- GIP3 (located in endoplasmic reticulum) [PMID 14562095]
- GIP3 (located in mitochondrion) [PMID 14576278]